Reaction: Cholesterol-Ester-Trico (MNXM1092265) + H2O (WATER) = cholesterol (MNXM726122) + tricosanoate (MNXM87883)
Not balanced or not checked.
Compounds:
- Cholesterol-Ester-Trico (MNXM1092265; biggM:M01509)
- H2O (WATER; mnx:WATER), H2O, charge 0, SMILES [H]O[H]
- cholesterol (MNXM726122; chebi:16113), C27H46O, charge 0, SMILES CC(C)CCC[C@@H](C)[C@H]1CC[C@H]2[C@@H]3CC=C4C[C@@H](O)CC[C@]4(C)[C@H]3CC[C@]12C
- tricosanoate (MNXM87883; chebi:79007), C23H45O2, charge -1, SMILES CCCCCCCCCCCCCCCCCCCCCCC(=O)[O-]

The same reaction in each source database:
- BiGG: H+ + Chsterol c + Tricosanoic Acid = H2O H2O + Cholesterol-Ester-Trico

Names: Steryl-Ester Acylhydrolase

Source identifiers: BiGG HMR_3715
MetaNetX MNXR158792
